MNXR171432: reaction in the MetaNetX namespace

Reaction: NADH + O2 + a 3beta-hydroxy-4beta-formyl-4alpha-methylsteroid = a 3beta-hydroxy-4alpha-methylsteroid-4beta-carboxylate + NAD(+) + H2O
Not balanced or not checked.

The same reaction in each source database:
- MetaCyc RXN-20108: a 3beta-hydroxy-4beta-formyl-4alpha-methylsteroid + NADH + dioxygen => a 3beta-hydroxy-4alpha-methylsteroid-4beta-carboxylate + NAD+ + H2O
- Rhea 60064: a 3beta-hydroxy-4beta-formyl-4alpha-methylsteroid + NADH + O2 = a 3beta-hydroxy-4alpha-methylsteroid-4beta-carboxylate + NAD(+) + H2O
